A KEGG ortholog group

This ortholog is type IV secretion system protein PtlF.
KEGG ortholog K12085
Symbol: ptlF
